Fatty acid biosynthesis in Clostridium botulinum (strain ATCC 19397 / Type A)

Class: Lipid metabolism

Member: Beta-ketoacyl-[acyl-carrier-protein] synthase III, gene fabH (CLB_3684), UniProt A7FPM6, EC 2.3.1.180
  malonyl-[ACP] + acetyl-CoA + H(+) = 3-oxobutanoyl-[ACP] + CO2 + CoA [RHEA:12080]
  Location: Cytoplasm
  Function: Catalyzes the condensation reaction of fatty acid synthesis by the addition to an acyl acceptor of two carbons from malonyl-ACP. Catalyzes the first condensation reaction which initiates fatty acid synthesis and may therefore play a role in governing the total rate of fatty acid production. Possesses both acetoacetyl-ACP synthase and acetyl transacylase activities. Its substrate specificity determines the biosynthesis of branched-chain and/or straight-chain of fatty acids.
  Evidence for the pathway: by sequence model
